Reaction: Benzyloxycarbonyl-Tyr (MNXM164588) + glycinamide (MNXM18177) = Benzyloxycarbonyl-Tyr-Gly-NH2 (MNXM167241) + H2O (WATER)
Not balanced or not checked.
Compounds:
- Benzyloxycarbonyl-Tyr (MNXM164588; sabiorkM:29542)
- glycinamide (MNXM18177; chebi:42843), C2H6N2O, charge 0, SMILES NCC(N)=O
- Benzyloxycarbonyl-Tyr-Gly-NH2 (MNXM167241; sabiorkM:29543)
- H2O (WATER; mnx:WATER), H2O, charge 0, SMILES [H]O[H]

The same reaction in each source database:
- SABIO-RK: H2O + Benzyloxycarbonyl-Tyr-Gly-NH2 = Glycine amide + Benzyloxycarbonyl-Tyr

Names: thermolysin
EC numbers: 3.4.24.27 (thermolysin)
Source identifiers: SABIO-RK 13863
MetaNetX MNXR132405
